EC 1.2.1.4, aldehyde dehydrogenase (NADP+) (SABIO-RK enzyme)
Other names: aldehyde:NADP+ oxidoreductase; NADP-acetaldehyde dehydrogenase; NADP-dependent aldehyde dehydrogenase; aldehyde dehydrogenase (NADP)
Class: Oxidoreductases > Acting on the aldehyde or oxo group of donors > With NAD(+) or NADP(+) as acceptor

Reactions measured:
- H2O + NADP+ + Acetaldehyde <-> H+ + NADPH + Acetate
- H2O + NADP+ + Aldehyde <-> H+ + NADPH + Acid
- H2O + NADP+ + 6-Oxohexanoate <-> H+ + NADPH + Adipate
- H2O + NADP+ + Chloroacetaldehyde <-> H+ + NADPH + Chloroacetic acid
- H2O + NADP+ + Propanal <-> H+ + NADPH + Propanoate
- H2O + NADP+ + Benzaldehyde <-> H+ + NADPH + Benzoate
- H2O + NADP+ + 4-Hydroperoxycyclophosphamide <-> Unknown + H+ + NADPH
- H2O + NADP+ + Glyceraldehyde <-> H+ + NADPH + Glycerate
- H2O + NADP+ + Butanal <-> H+ + NADPH + Butanoate
- H2O + NADP+ + Formaldehyde <-> H+ + NADPH + Formate
- H2O + NADP+ + Glutaral <-> H+ + NADPH + 5-Oxopentanoate
- NAD+ + H2O + Propanal <-> NADH + H+ + Propanoate
- H2O + NADP+ + Glycolaldehyde <-> H+ + NADPH + Glycolate
- NAD+ + H2O + Glycolaldehyde <-> NADH + H+ + Glycolate